NCK1
Type: protein
Organism: Homo sapiens
Identifier: P16333
Protein name: SH2/SH3 adapter protein NCK1

Targets:
- NCK1 up-regulates PAK1 by binding. PMID 11157752, PMID 8824201
- NCK1 up-regulates the activity of PAK1 by binding. PMID 10026169
- NCK1 up-regulates SOS1 by binding. PMID 7862111
- NCK1 up-regulates WASL by binding. PMID 11340081
- NCK1 down-regulates the activity of ABL1 by binding. PMID 11494134